Organism: Haemophilus influenzae (strain ATCC 51907 / DSM 11121 / KW20 / Rd)

Member: Phosphoheptose isomerase, gene gmhA (HI_1181), UniProt P45093, EC 5.3.1.28
  2 D-sedoheptulose 7-phosphate = D-glycero-alpha-D-manno-heptose 7-phosphate + D-glycero-beta-D-manno-heptose 7-phosphate [RHEA:27489]
  Cofactors: Zn(2+)
  Location: Cytoplasm
Member: D-glycero-beta-D-manno-heptose-1,7-bisphosphate 7-phosphatase, gene gmhB (HI_0621.1), UniProt P46452, EC 3.1.3.82
  D-glycero-beta-D-manno-heptose 1,7-bisphosphate + H2O = D-glycero-beta-D-manno-heptose 1-phosphate + phosphate [RHEA:28518] PMID:25848029
  Cofactors: Mg(2+), Zn(2+)
  Location: Cytoplasm
Member: ADP-L-glycero-D-manno-heptose-6-epimerase, gene hldD (HI_1114), UniProt P45048, EC 5.1.3.20
  ADP-D-glycero-beta-D-manno-heptose = ADP-L-glycero-beta-D-manno-heptose [RHEA:17577]
  Cofactors: NADP(+)
  Function: Catalyzes the interconversion between ADP-D-glycero-beta-D-manno-heptose and ADP-L-glycero-beta-D-manno-heptose via an epimerization at carbon 6 of the heptose.
Member: Bifunctional protein HldE, gene hldE (HI_1526), UniProt O05074, EC 2.7.1.167, 2.7.7.70
  D-glycero-beta-D-manno-heptose 7-phosphate + ATP = D-glycero-beta-D-manno-heptose 1,7-bisphosphate + ADP + H(+) [RHEA:27473]
  D-glycero-beta-D-manno-heptose 1-phosphate + ATP + H(+) = ADP-D-glycero-beta-D-manno-heptose + diphosphate [RHEA:27465]
Member: Lipooligosaccharide heptosyltransferase 2, gene waaF (HI_1105), UniProt P45042, EC 2.4.99.24
  an L-alpha-D-Hep-(1->5)-[alpha-Kdo-(2->4)]-alpha-Kdo-(2->6)-lipid A + ADP-L-glycero-beta-D-manno-heptose = an L-alpha-D-Hep-(1->3)-L-alpha-D-Hep-(1->5)-[alpha-Kdo-(2->4)]-alpha-Kdo-(2->6)-lipid A + ADP + H(+) [RHEA:74071]
  Function: Glycosyltransferase involved in the biosynthesis of the core oligosaccharide region of lipooligosaccharide (LOS) (By similarity). Catalyzes the addition of a heptose unit to the heptosyl-Kdo2-lipid A module (By similarity).
  Evidence for the pathway: by similarity

Pathway: LOS core biosynthesis (bacterial outer membrane biogenesis) in Haemophilus influenzae (strain ATCC 51907 / DSM 11121 / KW20 / Rd).
